Drug: Calcium lactate hydrate (JP18)
KEGG drug D02254
Also called: Calcium lactate pentahydrate

Properties
Formula: (C3H5O3)2. 5H2O. Ca
Exact mass: 308.0632
Mol weight: 308.29

Efficacy
Antihypocalcemia, Supplement (calcium)

Class
Gastrointestinal agent
DG01980  Calcium

Classification
Anatomical Therapeutic Chemical (ATC) classification > A ALIMENTARY TRACT AND METABOLISM > A12 MINERAL SUPPLEMENTS > A12A CALCIUM > A12AA Calcium > A12AA05 Calcium lactate
Therapeutic category of drugs in Japan > 3  Agents affecting metabolism > 32  Nutrients, tonics > 321  Calcium preparations > 3211  Calcium lactates
Classification of Japanese OTC drugs > Nourishing tonics and health supplements > 44 Calcium based drugs
Drug groups > Gastrointestinal agent > DG01980  Calcium > DG00136  Calcium lactate
Drugs listed in the Japanese Pharmacopoeia > Chemicals

Comment
Therapeutic category: 3211
ATC code: A12AA05
Chemical structure group: DG00136
Product (DG00136): D02254<JP>

Cross-references
CAS: 5743-47-5
PubChem: 7849313
LigandBox: D02254
